Possible Homo sapiens genes, matched automatically to the figure's text: ENPP1, CD38, PNP, ADO, ADK, ADA, ADSL, GMPS, GDA

Caption: An overview of purine metabolism. Purine metabolism is tightly regulated by interconnected anabolic and catabolic pathways, encompassing both intracellular and extracellular processes. De novo synthesis initiates with ribose-5-phosphate (R-5-P) and progresses through enzymatic steps involving PRPP synthetase (PRPPS) and amidophosphoribosyltransferase (GPAT), ultimately generating inosine monophosphate (IMP). The salvage pathway recycles purine bases, including adenine (Ade), guanine (Gua), and hypoxanthine (Hyp), via adenine phosphoribosyltransferase (APRT) and hypoxanthine-guanine phosphoribosyltransferase (HPRT), forming AMP, GMP, and IMP. Purine catabolism leads to uric acid (UA) through purine nucleoside phosphorylase (PNP) and xanthine oxidase (XO). Extracellular purine metabolism involves catabolism of extracellular ATP (eATP) by membrane-bound ectonucleotidases. CD39 (ENPDase) converts eATP to AMP, which CD73 (5’NT) further hydrolyzes extracellular adenosine (eADO). Ecto-adenosine deaminase (eADA) subsequently metabolizes eADO into inosine (INO). Noncanonical purine metabolism utilizes extracellular nicotinamide adenine dinucleotide (NAD+) to generate AMP and subsequently ADO. Ectoenzymes CD38 and CD157 convert NAD+ to cyclic ADP-ribose (cADPR), which is converted to AMP by ectonucleotide phosphohydrolase/phosphodiesterase 1 (ENPP1 or CD203a) and further hydrolyzed to ADO by CD73
Paper: Purin Metabolism Is Crucial for Regulatory T Cell Stability and Function. Young S. Lee, et al. Eur J Immunol. 2025 Oct;55(10). PMC13044586, F1
Pathway figure: An overview of purine metabolism
